Cct7: innate immunity interactions
Curated in InnateDB. Organism: Mus musculus.

Eed interacts with Cct7 (physical association). coimmunoprecipitation, stem cell, embryo, PMID 24457600; affinity chromatography technology, PMID 24457600